otofa (ZFIN:ZDB-GENE-030131-7778)
Organism: Danio rerio
Type: Gene Ontology causal activity model

Annotated activities:
- otofa acts causally upstream of or within response to auditory stimulus [PMID 25582200]
- otofa acts causally upstream of or within neuromuscular process controlling balance [PMID 25582200]